Organism: Pseudomonas aeruginosa PAO1
Location: Cytoplasmic Membrane
General function: protein folding, cellular protein metabolic process, oxidation-reduction process, cytochrome complex assembly
Specific function: protein-disulfide reductase activity

Reactions
Protein-Dithiols + NAD-P-OR-NOP => Protein-Disulfides + NADH-P-OR-NOP + Hydrogen ion

Gene Ontology
Component: membrane
Function: protein-disulfide reductase activity
Process: protein folding; cellular protein metabolic process; oxidation-reduction process; cytochrome complex assembly

Protein: thiol:disulfide interchange protein DipZ (dipZ, PA4845); also called cycZ; dsbD